Reaction: NADPH + thio-NAD+ <-> NADP+ + thio-NADH (SABIO-RK)

Mycobacterium tuberculosis: NAD(P)H dehydrogenase (quinone) (EC 1.6.5.2), lpdA (P9WHH7). Source: Characterization of a new member of the flavoprotein disulfide reductase family of enzymes from Mycobacterium tuberculosis (PMID 15456792).
  - NADPH + thio-NAD+ => thio-NADH + NADP+; cofactor FAD; rate law Michaelis-Menten; recombinant; pH 7.5, 25 °C; Km(thio-NAD+) 1.8e-05 ± 1e-06 M, kcat 0.0087 ± 0.0002 s^-1, kcat/Km(thio-NAD+) 490 ± 20 M^-1 s^-1